Organism: Stutzerimonas stutzeri (Pseudomonas stutzeri)

Member: Siroheme decarboxylase NirD subunit, gene nirD, UniProt Q52522, EC 4.1.1.111
  siroheme + 2 H(+) = 12,18-didecarboxysiroheme + 2 CO2 [RHEA:19093]
  Evidence for the pathway: by similarity
Member: Siroheme decarboxylase NirG subunit, gene nirG, UniProt Q52524, EC 4.1.1.111
  siroheme + 2 H(+) = 12,18-didecarboxysiroheme + 2 CO2 [RHEA:19093]
  Function: Involved in heme d1 biosynthesis. Catalyzes the decarboxylation of siroheme into didecarboxysiroheme.
  Evidence for the pathway: by similarity
Member: Siroheme decarboxylase NirH subunit, gene nirH, UniProt Q52525, EC 4.1.1.111
  siroheme + 2 H(+) = 12,18-didecarboxysiroheme + 2 CO2 [RHEA:19093]
  Evidence for the pathway: by similarity
Member: Siroheme decarboxylase NirL subunit, gene nirL, UniProt Q52523, EC 4.1.1.111
  siroheme + 2 H(+) = 12,18-didecarboxysiroheme + 2 CO2 [RHEA:19093]
  Evidence for the pathway: by similarity

Pathway: Porphyrin-containing compound metabolism in Stutzerimonas stutzeri (Pseudomonas stutzeri).
